Reaction: Arginyl-Prolyl-Methionine [side 1] = Arginyl-Prolyl-Methionine [side 2]
Mass and charge balanced. Transport between compartments.
Compounds:
- Arginyl-Prolyl-Methionine (MNXM744632; biggM:argpromet), C16H31N6O4S, charge 1, SMILES CSCC[C@@H](NC(=O)[C@@H]1CCCN1C(=O)[C@H](N)CCCNC(N)=[NH2+])C(=O)O

The same reaction in each source database:
- BiGG: Arginyl-Prolyl-Methionine [model boundary] = Arginyl-Prolyl-Methionine [extracellular]

Names: Exchange of ArgProMet

Source identifiers: BiGG EX_argpromet_e
MetaNetX MNXR156697
